Th17 cell differentiation - Homo sapiens (human)
KEGG pathway hsa04659
Organism: Homo sapiens (human) (Eukaryotes > Animals > Mammals > Primates)
Class: Organismal Systems > Immune system

Interleukin (IL)-17-producing helper T (Th17) cells serve as a subset of CD4+ T cells involved in epithelial cell- and neutrophil mediated immune responses against extracellular microbes and in the pathogenesis of autoimmune diseases. In vivo, Th17 differentiation requires antigen presentation and co-stimulation, and activation of antigen presenting-cells (APCs) to produce TGF-beta, IL-6, IL-1, IL-23 and IL-21. This initial activation results in the activation and up-regulation of STAT3, ROR(gamma)t and other transcriptional factors in CD4+ T cells, which bind to the promoter regions of the IL-17, IL-21 and IL-22 genes and induce IL-17, IL-21 and IL-22. In contrast, the differentiation of Th17 cells and their IL-17 expression are negatively regulated by IL-2, Th2 cytokine IL-4, IL-27 and Th1 cytokine IFN-gamma through STAT5, STAT6 and STAT1 activation, respectively. Retinoid acid and the combination of IL-2 and TGF-beta upregulate Foxp3, which also downregulates cytokines like IL-17 and IL-21. The inhibition of Th17 differentiation may serve as a protective strategy to 'fine-tune' the expression IL-17 so it does not cause excessive inflammation. Thus, balanced differentiation of Th cells is crucial for immunity and host protection.

Interactions and regulation:
- Key: -> activation, -| inhibition, => induced expression, =| repressed expression, --- binding, -+- dissociation, ..> indirect effect, -/- lost interaction, ... state change.
- IL1B -> IL1R1/IL1RAP
- IL1R1/IL1RAP -> MAPK14 group (MAPK14, MAPK11, MAPK13, MAPK12); MTOR (indirect effect)
- MTOR => IRF4; RORC; RORA (indirect effect)
- MAPK14 group => IRF4; RORC; RORA (indirect effect)
- TGFB1 -> TGFBR1/TGFBR2
- TGFBR1/TGFBR2 -> SMAD2/SMAD3/SMAD4
- SMAD2/SMAD3/SMAD4 => RORC; RORA; IL23R/IL12RB1
- IL21 -> the complex of JAK1/JAK3 + IL2RG/IL21R
- IL6 -> the complex of JAK1/JAK2 + IL6R/IL6ST
- IL23A -> the complex of JAK2 + TYK2 + IL23R/IL12RB1
- IL2RG/IL21R -> STAT3
- STAT3 => RORC; RORA; HIF1A; IL23R/IL12RB1; IL17A; IL17F; IL21; IL22
- IL6R/IL6ST -> STAT3
- IL23R/IL12RB1 -> STAT3
- CD4 --- LCK
- LCK -> ZAP70
- ZAP70 -> LAT
- LAT -> PLCG1
- LAT -> MAPK1/MAPK3; MAPK14 group; MAPK8/MAPK9/MAPK10 (indirect effect)
- PLCG1 -> D-myo-Inositol 1,4,5-trisphosphate; Diacylglycerol
- Diacylglycerol -> PRKCQ
- MAPK14 group -> JUN (phosphorylation)
- MAPK1/MAPK3 -> FOS (phosphorylation)
- MAPK8/MAPK9/MAPK10 -> JUN (phosphorylation)
- Calcium cation -> PPP3CA group (PPP3CA, PPP3CB, PPP3CC, PPP3R1, PPP3R2)
- PPP3CA group -> NFATC1/NFATC2/NFATC3 (dephosphorylation)
- NFATC1/NFATC2/NFATC3 => IL17A; IL17F; IL21; IL22
- the complex of HSP90AA1/HSP90AB1 + AHR -> IL17A; IL17F; IL21; IL22 (indirect effect)
- the complex of RORC + RORA => IL17A; IL17F; IL21; IL22
- the complex of CD3E + CD3G + CD3D + CD247 --- ZAP70
- CHUK/IKBKB/IKBKG phosphorylates NFKBIA/NFKBIB/NFKBIE
- IL4 -> the complex of JAK1/JAK3 + IL2RG/IL4R
- IL2RG/IL4R -> STAT6
- STAT6 => GATA3
- GATA3 =| RORC
- EBI3/IL27 -> the complex of IL27RA + JAK1/JAK2 + TYK2
- IFNG -> the complex of JAK1/JAK2 + IFNGR1/IFNGR2
- IL27RA -> STAT1
- STAT1 => TBX21
- IFNGR1/IFNGR2 -> STAT1
- TBX21 -| RUNX1
- RUNX1 => RORC
- SMAD2/SMAD3/SMAD4 => FOXP3
- IL2 -> the complex of JAK1/JAK3 + IL2RA/IL2RB/IL2RG
- Retinoate -> the complex of RARA + RXRA/RXRB/RXRG (indirect effect)
- the complex of RARA + RXRA/RXRB/RXRG => FOXP3
- IL2RA/IL2RB/IL2RG -> STAT5A/STAT5B
- STAT5A/STAT5B => FOXP3
- FOXP3 --- RUNX1
- FOXP3 -| RORC
- RORC => IL17A; IL17F; IL21; IL22

Genes:
- EBI3 (10148): Epstein-Barr virus induced 3 [K24476]
- IL17F (112744): interleukin 17F [K05494]
- CHUK (1147): component of inhibitor of nuclear factor kappa B kinase complex [K04467; EC 2.7.11.10]
- MAPK14 (1432): mitogen-activated protein kinase 14 [K04441; EC 2.7.11.24]
- IL23R (149233): interleukin 23 receptor [K05065]
- AHR (196): aryl hydrocarbon receptor [K09093]
- FOS (2353): Fos proto-oncogene, AP-1 transcription factor subunit [K04379]
- IL27 (246778): interleukin 27 [K22629]
- MTOR (2475): mechanistic target of rapamycin kinase [K07203; EC 2.7.11.1]
- GATA3 (2625): GATA binding protein 3 [K17895]
- LAT (27040): linker for activation of T cells [K07362]
- TBX21 (30009): T-box transcription factor 21 [K10166]
- HIF1A (3091): hypoxia inducible factor 1 subunit alpha [K08268]
- HLA-DMA (3108): major histocompatibility complex, class II, DM alpha [K06752]
- HLA-DMB (3109): major histocompatibility complex, class II, DM beta [K06752]
- HLA-DOA (3111): major histocompatibility complex, class II, DO alpha [K06752]
- HLA-DOB (3112): major histocompatibility complex, class II, DO beta [K06752]
- HLA-DPA1 (3113): major histocompatibility complex, class II, DP alpha 1 [K06752]
- HLA-DPB1 (3115): major histocompatibility complex, class II, DP beta 1 [K06752]
- HLA-DQA1 (3117): major histocompatibility complex, class II, DQ alpha 1 [K06752]
- HLA-DQA2 (3118): major histocompatibility complex, class II, DQ alpha 2 [K06752]
- HLA-DQB1 (3119): major histocompatibility complex, class II, DQ beta 1 [K06752]
- HLA-DQB2 (3120): major histocompatibility complex, class II, DQ beta 2 [K06752]
- HLA-DRA (3122): major histocompatibility complex, class II, DR alpha [K06752]
- HLA-DRB1 (3123): major histocompatibility complex, class II, DR beta 1 [K06752]
- HLA-DRB3 (3125): major histocompatibility complex, class II, DR beta 3 [K06752]
- HLA-DRB4 (3126): major histocompatibility complex, class II, DR beta 4 [K06752]
- HLA-DRB5 (3127): major histocompatibility complex, class II, DR beta 5 [K06752]
- HSP90AA1 (3320): heat shock protein 90 alpha family class A member 1 [K04079]
- HSP90AB1 (3326): heat shock protein 90 alpha family class B member 1 [K04079]
- IFNG (3458): interferon gamma [K04687]
- IFNGR1 (3459): interferon gamma receptor 1 [K05132]
- IFNGR2 (3460): interferon gamma receptor 2 [K05133]
- IKBKB (3551): inhibitor of nuclear factor kappa B kinase subunit beta [K07209; EC 2.7.11.10]
- IL1B (3553): interleukin 1 beta [K04519]
- IL1R1 (3554): interleukin 1 receptor type 1 [K04386]
- IL1RAP (3556): interleukin 1 receptor accessory protein [K04723]
- IL2 (3558): interleukin 2 [K05429]
- IL2RA (3559): interleukin 2 receptor subunit alpha [K05068]
- IL2RB (3560): interleukin 2 receptor subunit beta [K05069]
- IL2RG (3561): interleukin 2 receptor subunit gamma [K05070]
- IL4 (3565): interleukin 4 [K05430]
- IL4R (3566): interleukin 4 receptor [K05071]
- IL6 (3569): interleukin 6 [K05405]
- IL6R (3570): interleukin 6 receptor [K05055]
- IL6ST (3572): interleukin 6 cytokine family signal transducer [K05060]
- IL12RB1 (3594): interleukin 12 receptor subunit beta 1 [K05063]
- IL17A (3605): interleukin 17A [K05489]
- IRF4 (3662): interferon regulatory factor 4 [K09445]
- JAK1 (3716): Janus kinase 1 [K11217; EC 2.7.10.2]
- JAK2 (3717): Janus kinase 2 [K04447; EC 2.7.10.2]
- JAK3 (3718): Janus kinase 3 [K11218; EC 2.7.10.2]
- JUN (3725): Jun proto-oncogene, AP-1 transcription factor subunit [K04448]
- LCK (3932): LCK proto-oncogene, Src family tyrosine kinase [K05856; EC 2.7.10.2]
- SMAD2 (4087): SMAD family member 2 [K04500]
- SMAD3 (4088): SMAD family member 3 [K04500, K23605]
- SMAD4 (4089): SMAD family member 4 [K04501]
- NFATC1 (4772): nuclear factor of activated T cells 1 [K04446]
- NFATC2 (4773): nuclear factor of activated T cells 2 [K04446, K17332]
- NFATC3 (4775): nuclear factor of activated T cells 3 [K04446, K17333]
- NFKB1 (4790): nuclear factor kappa B subunit 1 [K02580]
- NFKBIA (4792): NFKB inhibitor alpha [K04734]
- NFKBIB (4793): NFKB inhibitor beta [K02581]
- NFKBIE (4794): NFKB inhibitor epsilon [K05872]
- IL21R (50615): interleukin 21 receptor [K05075]
- IL22 (50616): interleukin 22 [K05445]
- FOXP3 (50943): forkhead box P3 [K10163]
- IL23A (51561): interleukin 23 subunit alpha [K05426]
- PLCG1 (5335): phospholipase C gamma 1 [K01116; EC 3.1.4.11]
- PPP3CA (5530): protein phosphatase 3 catalytic subunit alpha [K04348; EC 3.1.3.16]
- PPP3CB (5532): protein phosphatase 3 catalytic subunit beta [K04348; EC 3.1.3.16]
- PPP3CC (5533): protein phosphatase 3 catalytic subunit gamma [K04348; EC 3.1.3.16]
- PPP3R1 (5534): protein phosphatase 3 regulatory subunit B, alpha [K06268]
- PPP3R2 (5535): protein phosphatase 3 regulatory subunit B, beta [K06268]
- PRKCQ (5588): protein kinase C theta [K18052; EC 2.7.11.13]
- MAPK1 (5594): mitogen-activated protein kinase 1 [K04371; EC 2.7.11.24]
- MAPK3 (5595): mitogen-activated protein kinase 3 [K04371; EC 2.7.11.24]
- MAPK8 (5599): mitogen-activated protein kinase 8 [K04440; EC 2.7.11.24]
- MAPK11 (5600): mitogen-activated protein kinase 11 [K04441; EC 2.7.11.24]
- MAPK9 (5601): mitogen-activated protein kinase 9 [K04440; EC 2.7.11.24]
- MAPK10 (5602): mitogen-activated protein kinase 10 [K04440; EC 2.7.11.24]
- MAPK13 (5603): mitogen-activated protein kinase 13 [K04441; EC 2.7.11.24]
- IL21 (59067): interleukin 21 [K05434]
- RARA (5914): retinoic acid receptor alpha [K08527]
- RELA (5970): RELA proto-oncogene, NF-kB subunit [K04735]
- RORA (6095): RAR related orphan receptor A [K08532]
- RORC (6097): RAR related orphan receptor C [K08534]
- RXRA (6256): retinoid X receptor alpha [K08524]
- RXRB (6257): retinoid X receptor beta [K08525]
- RXRG (6258): retinoid X receptor gamma [K08526]
- MAPK12 (6300): mitogen-activated protein kinase 12 [K04441; EC 2.7.11.24]
- STAT1 (6772): signal transducer and activator of transcription 1 [K11220]
- STAT3 (6774): signal transducer and activator of transcription 3 [K04692]
- STAT5A (6776): signal transducer and activator of transcription 5A [K11223]
- STAT5B (6777): signal transducer and activator of transcription 5B [K11224]
- STAT6 (6778): signal transducer and activator of transcription 6 [K11225]
- TGFB1 (7040): transforming growth factor beta 1 [K13375]
- TGFBR1 (7046): transforming growth factor beta receptor 1 [K04674; EC 2.7.11.30]
- TGFBR2 (7048): transforming growth factor beta receptor 2 [K04388; EC 2.7.11.30]
- TYK2 (7297): tyrosine kinase 2 [K11219; EC 2.7.10.2]
- ZAP70 (7535): zeta chain of T cell receptor associated protein kinase 70 [K07360; EC 2.7.10.2]
- IKBKG (8517): inhibitor of nuclear factor kappa B kinase regulatory subunit gamma [K07210]
- RUNX1 (861): RUNX family transcription factor 1 [K08367]
- CD3D (915): CD3 delta subunit of T-cell receptor complex [K06450]
- CD3E (916): CD3 epsilon subunit of T-cell receptor complex [K06451]
- CD3G (917): CD3 gamma subunit of T-cell receptor complex [K06452]
- CD247 (919): CD247 molecule [K06453]
- CD4 (920): CD4 molecule [K06454]
- IL27RA (9466): interleukin 27 receptor subunit alpha [K19598]

Compounds on the reference map, across all species:
Calcium cation; Diacylglycerol; Retinoate; D-myo-Inositol 1,4,5-trisphosphate

Drugs:
- Tretinoin (JAN/USP/INN); Tacrolimus (USP/INN); Cyclosporine (USP); Etretinate (JAN/USAN/INN); Isotretinoin (JAN/USP); Adapalene (JAN/USP/INN); Tazarotene (JAN/USAN/INN); Tretinoin tocoferil (JAN); Acitretin (USP/INN); Alitretinoin (USAN); Isotretinoin anisatil (USAN); Muromonab-CD3 (JAN/USAN/INN); Pimecrolimus (JAN/USAN/INN); Tacrolimus (INN); Teplizumab (USAN/INN); Voclosporin (JAN/USAN/INN); Anti-human thymocyte immunoglobulin, rabbit (JAN); Siltuximab (USAN/INN); Filgotinib (USAN/INN); Filgotinib hydrochloride (USAN); Afasevikumab (USAN/INN); Delgocitinib (JAN/USAN/INN); Risankizumab (USAN/INN); Filgotinib maleate (JAN/USAN); Tapinarof (JAN/USAN); Brepocitinib (USAN); Brepocitinib tosylate (USAN); Deucravacitinib (JAN/USAN); Deuruxolitinib phosphate (USAN); Efmarodocokin alfa (USAN/INN); Acapatamab (USAN); Ivarmacitinib (USAN); Ivarmacitinib sulfate (USAN); Cedirogant (USAN/INN); Izokibep (USAN/INN); Epcoritamab (USAN/INN); Avitotamig (USAN); Forimtamig (USAN/INN); Lomedeucitinib (USAN); Levilimab (INN); Casdozokitug (USAN/INN); Lepzacitinib (USAN); Zasocitinib (JAN/USAN/INN); Frevecitinib (USAN/INN); Simepdekinra (USAN); Icotrokinra hydrochloride (JAN/USAN); Tolododekin alfa (USAN); Icotrokinra (USAN/INN); Envudeucitinib (USAN/INN); Envudeucitinib hydrochloride (USAN); Pasritamig (USAN/INN); Galvokimig (USAN/INN); Sonelokimab (USAN/INN)

Related pathways:
- MAPK signaling pathway; Calcium signaling pathway; NF-kappa B signaling pathway; HIF-1 signaling pathway; TGF-beta signaling pathway; Cell adhesion molecule (CAM) interaction; Toll-like receptor signaling pathway; JAK-STAT signaling pathway; T cell receptor signaling pathway; Inflammatory bowel disease; Rheumatoid arthritis

References:
- Muranski P and Restifo NP. Essentials of Th17 cell commitment and plasticity. Blood 121:2402-14 (2013) doi:10.1182/blood-2012-09-378653
- O'Shea JJ et al. Signal transduction and Th17 cell differentiation. Microbes Infect 11:599-611 (2009) doi:10.1016/j.micinf.2009.04.007
- Hirahara K et al. Signal transduction pathways and transcriptional regulation in Th17 cell differentiation. Cytokine Growth Factor Rev 21:425-34 (2010) doi:10.1016/j.cytogfr.2010.10.006
- Chen Z et al. Signal transduction pathways and transcriptional regulation in the control of Th17 differentiation. Semin Immunol 19:400-8 (2007) doi:10.1016/j.smim.2007.10.015
- Maddur MS et al. Th17 cells: biology, pathogenesis of autoimmune and inflammatory diseases, and therapeutic strategies. Am J Pathol 181:8-18 (2012) doi:10.1016/j.ajpath.2012.03.044
- Hemdan NY et al. Key molecules in the differentiation and commitment program of T helper 17 (Th17) cells up-to-date. Immunol Lett 148:97-109 (2012) doi:10.1016/j.imlet.2012.09.007
- Dong C. TH17 cells in development: an updated view of their molecular identity and genetic programming. Nat Rev Immunol 8:337-48 (2008) doi:10.1038/nri2295
- Torchinsky MB and Blander JM. T helper 17 cells: discovery, function, and physiological trigger. Cell Mol Life Sci 67:1407-21 (2010) doi:10.1007/s00018-009-0248-3
- Jetten AM. Retinoid-related orphan receptors (RORs): critical roles in development, immunity, circadian rhythm, and cellular metabolism. Nucl Recept Signal 7:e003 (2009) doi:10.1621/nrs.07003
- Oestreich KJ and Weinmann AS. T-bet employs diverse regulatory mechanisms to repress transcription. Trends Immunol 33:78-83 (2012) doi:10.1016/j.it.2011.10.005
- Manni ML et al. A tale of two cytokines: IL-17 and IL-22 in asthma and infection. Expert Rev Respir Med 8:25-42 (2014) doi:10.1586/17476348.2014.854167
- Sha Y and Markovic-Plese S. A role of IL-1R1 signaling in the differentiation of Th17 cells and the development of autoimmune diseases. Self Nonself 2:35-42 (2011) doi:10.4161/self.2.1.15639
- Nakayama T and Yamashita M. The TCR-mediated signaling pathways that control the direction of helper T cell differentiation. Semin Immunol 22:303-9 (2010) doi:10.1016/j.smim.2010.04.010
- Lazarevic V et al. T-bet represses T(H)17 differentiation by preventing Runx1-mediated activation of the gene encoding RORgammat. Nat Immunol 12:96-104 (2011) doi:10.1038/ni.1969
- Pan F et al. Hypoxia-inducible factor 1: A link between metabolism and T cell differentiation and a potential therapeutic target. Oncoimmunology 1:510-515 (2012) doi:10.4161/onci.19457
- Veldhoen M et al. The aryl hydrocarbon receptor links TH17-cell-mediated autoimmunity to environmental toxins. Nature 453:106-9 (2008) doi:10.1038/nature06881
- Deenick EK and Tangye SG. Autoimmunity: IL-21: a new player in Th17-cell differentiation. Immunol Cell Biol 85:503-5 (2007) doi:10.1038/sj.icb.7100114
- Meka RR et al. IL-27-induced modulation of autoimmunity and its therapeutic potential. Autoimmun Rev 14:1131-41 (2015) doi:10.1016/j.autrev.2015.08.001
- Park H et al. A distinct lineage of CD4 T cells regulates tissue inflammation by producing interleukin 17. Nat Immunol 6:1133-41 (2005) doi:10.1038/ni1261
- Zhu S and Qian Y. IL-17/IL-17 receptor system in autoimmune disease: mechanisms and therapeutic potential. Clin Sci (Lond) 122:487-511 (2012) doi:10.1042/CS20110496
